Text mining of the figure suggests these Homo sapiens genes: KEAP1, GABPA, NFE2L2, SOD1, SOD2, SOD3, HMOX1, NFKB1, FOS, FOSB, JUN, JUNB, JUND

Caption: Regulation of NRF2/HO-1 signaling pathway by active ingredients in goji berries. AP-1: Activator protein 1
Paper: The Medicinal Species of the Lycium Genus (Goji Berries) in East Asia: A Review of Its Effect on Cell Signal Transduction Pathways. Chenyu Jiang, et al. Plants (Basel). 2024 Jun;13(11). PMC11174690, F7
Pathway figure: NRF2/HO-1 signaling pathway by active ingredients in goji berries
